Hepcidin regulation by iron and erythropoiesis
The Iron Tale. Laura Silvestri. Hemasphere. 2018 Jan-Feb;2(1):e27. PMC6745947, F1

Model of hepcidin regulation by iron and erythropoiesis. In hepatocytes, 2 signaling pathways additively contribute to hepcidin expression. The core component of the pathway is composed of BMP type I (I) and II (II) receptors. The complex on the right responds to BMP6, is activated by increased liver iron concentration (?), and is active also in the absence of hemochromatosis proteins such as HJV, TFR2, and HFE. The complex on the left is activated by BMP2 and functionally dependent upon HJV, TFR2, and HFE. It is involved in the maintenance of basal hepcidin levels and through TFR2, whose membrane levels are stabilized by diferric (holo)-TF, it responds to changes in circulating iron (holo-TF). How TFR2 activates hepcidin is still unknown (?). BMP2 and BMP6 are predominantly produced by liver sinusoidal endothelial cells, indicating the relevance of liver cell crosstalk in hepcidin regulation. The BMP-SMAD pathway is inhibited by the serine protease TMPRSS6 through HJV cleavage. Erythropoietin (EPO), increased in hypoxia, stimulates proliferation and differentiation of erythroid precursors that release a soluble protein, erythroferrone (ERFE) in the circulation. ERFE inhibits hepcidin through an unknown mechanism (?) to sustain hemoglobin synthesis, a process that requires large amounts of iron.

Possible Homo sapiens genes, matched automatically to the figure's text: EPO, TF, BMP2, BMP6, ERFE, HJV, HFE, TMPRSS6, TFR2, SMAD1
